Pathway figure: F igure  1.—
Paper: A Link Between Impaired Purine Nucleotide Synthesis and Apoptosis in Drosophila melanogaster. Catherine Holland, et al. Genetics. 2011 Jun;188(2):359-367. PMC3122316, F1
Text mining of the figure suggests these Drosophila melanogaster genes: Prat, Prat2, pra, gar, Gart, air, Imp
Text mining of the figure suggests these Homo sapiens genes: AIR, ATIC, ADSL, GMPS

Caption: Purine de novo synthesis pathway genes in D. melanogaster. Pathway intermediates: PRPP, 5-phosphoribosyl-1-pyrophosphate; PRA, 5-phosphoribosyl-1-amine; GAR, 5-phosphoribosylglycinamide; FGAR, 5-phosphoribosyl N-formylglycinamide; FGAM, 5-phosphoribosyl N-formylglycinamidine; AIR, 5-phosphoribsylaminoimidazole; CAIR, 5-phosphoribosyl-5-aminoimidazole carboxylate; SAICAR, 5-phosphoribosyl 4-(N-succinocarboxamide)-5-aminoimidazole; SAMP, adenylosuccinate; XMP, xanthosine monophosphate. Pathway enzymes: 1—PRAT, phosphoribosylamidotransferase; 2—GARS, GAR synthetase; 3—GART, GAR transformylase; 4—FGARAT, FGAR amidotransferase; 5—AIRS, AIR synthetase; 6—AIRC, AIR carboxylase; 7—SAICARS, SAICAR synthetase; 8 and 14—ADSL, adenylosuccinate lyase; 9 and 10—ATIC, AICAR transformylase-inosinate cyclohydrolase; 11—IMPDH, IMP dehydrogenase; 12—GMPS, GMP synthetase; 13—SAMP synthetase.
